Lydicamycin biosynthetic gene cluster (DoBISCUIT)

strain TP-A0598 (=NBRC 110027)

Genes, in cluster order
- TPA0598_03_00650 (Lydi_00010, BBNO01000003part 1413-1, -): putative carboxylic acid--CoA ligase putative acyl-CoA synthetase. 2.2 modification addition of starter unit
- TPA0598_03_00660 (Lydi_00020, BBNO01000003part 3223-6012, +): putative LuxR family transcriptional regulator. 4.1 transcriptional regulator
  PMID 26380643: Draft genome sequence of marine-derived Streptomyces sp. TP-A0598, a producer of anti-MRSA antibiotic lydicamycins. (Stand Genomic Sci. , 2015) Curator's comment: Streptomyces sp. TP-A0598におけるputative lydicamycin biosynthetic gene clusterの報告。 このclusterが実際にlydicamycin産生に関わるかどうかの実験的な確認はされていない。 TPA0598_03_00660(929aa): LuxR family transcriptional regulator 本文中にコメントなし。 Related Reference ACC Q9ZGI0 NITE Pikro_00180 PmId PMID 11344155: Characterization and analysis of the PikD regulatory factor in the pikromycin biosynthetic pathway of Streptomyces venezuelae. (J Bacteriol. , 2001) PMID 18245260: Enhanced heterologous production of desosaminyl macrolides and their hydroxylated derivatives by overexpression of the pikD regulatory gene in Streptomyces venezuelae. (Appl Environ Microbiol. , 2008) PMID 26608164: Interspecies Complementation of the LuxR Family Pathway-Specific Regulator Involved in Macrolide Biosynthesis. (J Microbiol Biotechnol. , 2016) Curator's comment: BLAST id38% Streptomyces venezuelae_pikD [DoBISCUIT]LuxR family transcriptional regulator -- [PMID: 11344155](2001) pikDは抗生物質産生に必須。pikD deletionによる抗生物質非産生は、plasmidによる相補で回復する。 PikDによって行使される調節のレベルを、pathway中間体の変換と、xylE reporter systemを使ったpromoter probingで見ている。 PikDが媒介する転写調節は、pikRII, pikAI, and desI の発現を調節するpromotersで起こるが、pikRI or pikCを調節するpromotersでは起こらない。 --- [PMID: 18245260](2008) S.venezuelae ATCC 15439のPKS genes deletion mutantにtylosin PKS genesを導入した株と、さらにpikDの追加コピーを入れた株での産物解析。 pikD追加があるとdesosaminyl ty
- TPA0598_03_00670 (Lydi_00030, BBNO01000003part 6919-6095, -): hypothetical protein. 5.4 hypothetical protein
  PMID 26380643: Draft genome sequence of marine-derived Streptomyces sp. TP-A0598, a producer of anti-MRSA antibiotic lydicamycins. (Stand Genomic Sci. , 2015) Curator's comment: Streptomyces sp. TP-A0598におけるputative lydicamycin biosynthetic gene clusterの報告。 このclusterが実際にlydicamycin産生に関わるかどうかの実験的な確認はされていない。 TPA0598_03_00670(274aa): unknown 本文中にコメントなし。
- TPA0598_03_00680 (Lydi_00040, BBNO01000003part 7438-9336, +): putative two-component system histidine kinase. 5.1 general function
  PMID 26380643: Draft genome sequence of marine-derived Streptomyces sp. TP-A0598, a producer of anti-MRSA antibiotic lydicamycins. (Stand Genomic Sci. , 2015) Curator's comment: Streptomyces sp. TP-A0598におけるputative lydicamycin biosynthetic gene clusterの報告。 このclusterが実際にlydicamycin産生に関わるかどうかの実験的な確認はされていない。 TPA0598_03_00680(632aa): two-component system histidine kinase 本文中にコメントなし。 Family/Domain FD IPR011712 Curator's comment: [IPR011712] Signal transduction histidine kinase, subgroup 3, dimerisation and phosphoacceptor domain (Domain) Molecular Function GO:0000155 phosphorelay sensor kinase activity GO:0046983 protein dimerization activity FD IPR003594 Curator's comment: [IPR003594] ATPase-like, ATP-binding domain (Domain) 現在のentry nameはHistidine kinase-like ATPase, C-terminal domain
- TPA0598_03_00690 (Lydi_00050, BBNO01000003part 9318-9974, +): putative two-component system response regulator. 4.1 transcriptional regulator
  PMID 26380643: Draft genome sequence of marine-derived Streptomyces sp. TP-A0598, a producer of anti-MRSA antibiotic lydicamycins. (Stand Genomic Sci. , 2015) Curator's comment: Streptomyces sp. TP-A0598におけるputative lydicamycin biosynthetic gene clusterの報告。 このclusterが実際にlydicamycin産生に関わるかどうかの実験的な確認はされていない。 TPA0598_03_00690(218aa): two-compornent system response regulator 本文中にコメントなし。 Related Reference ACC Q54821 NITE Adria_00100 PmId PMID 7868594: Regulation of daunorubicin production in Streptomyces peucetius by the dnrR2 locus. (J Bacteriol. , 1995) PMID 8892835: The DnrN protein of Streptomyces peucetius, a pseudo-response regulator, is a DNA-binding protein involved in the regulation of daunorubicin biosynthesis. (J Bacteriol. , 1996) PMID 10846224: The dnrO gene encodes a DNA-binding protein that regulates daunorubicin production in Streptomyces peucetius by controlling expression of the dnrN pseudo response regulator gene. (Microbiology. , 2000) PMID 20122958: The activator/repressor protein DnrO of Streptomyces peucetius binds to DNA without changing its topology. (Int J Biol Macromol. , 2010) PMID 20529134: Modulation of dnrN expression by intracellular levels of DnrO and daunorubicin in Streptomyces peucetius. (FEMS Microbiol Lett. , 2010) PMID 20158521: Daunorubicin efflux in Streptomyces peucetius modulates biosynthesis by feedback regulation. (FEMS Microbiol Lett. , 2010) Curator's comment: BLAST id30% Streptomyces peucetius_dnrN Regulatory protein [DoBISCUIT]LuxR 
- TPA0598_03_00700 (Lydi_00060, BBNO01000003part 11060-10050, -): putative acyltransferase. 1.4 Other
  PMID 26380643: Draft genome sequence of marine-derived Streptomyces sp. TP-A0598, a producer of anti-MRSA antibiotic lydicamycins. (Stand Genomic Sci. , 2015) Curator's comment: Streptomyces sp. TP-A0598におけるputative lydicamycin biosynthetic gene clusterの報告。 このclusterが実際にlydicamycin産生に関わるかどうかの実験的な確認はされていない。 TPA0598_03_00700(336aa): transacylase ECO-02301生合成gene clusterでのstarter 4-aminobutyryl-CoA形成に割り当てられたORFsと比較し、amidinohydrolaseに相当するORFだけが存在しないことから、このclusterでのpolyketide組み立てにおけるstarterは4-guanidinobutyryl-CoAであると提唱している。配列解析のみ。 Related Reference ACC Q52V48 PmId Curator's comment: BLAST id56% Streptomyces aizunensis Acyl transferase ORF18に相当するentry ゲノムマイニングを利用したStreptomyces aizunensis NRRL B-11277からの新規抗真菌抗生物質ECO-02301の分離同定。 4つのORFs(18, 26, 27, 32) は、arginine → γ-aminobutyryl-CoAへと変換し、活性化されたγ-aminobutyryl-CoAをPKSシステムのLMのACP domainにロードする能力のある酵素をコードする遺伝子であると述べられている。これら遺伝子については配列解析のみ。 arginine ↓ ORF27: amine oxidase ↓ ORF26: acyl-CoA ligase ↓ ORF32: amidinohydrolase γ-aminobutyryl-CoA ↓ ORF18: transacylase starterとしてPKS LM(module 0)のACPへ付加される。 ACC Q76KY5 NITE Vicen_00150 PmId PMID 22010945: A natural protecting group strategy to carry an amino acid starter unit in the biosynthesis of macrolactam polyketide antibiotics. (J Am Chem Soc. , 2011) PMID 26831085: Structure-based analysis of the molecular interactions between acyltransferase and acyl carrier protein in vicenistatin biosynthesis. (Proc Natl Acad Sci U S A. , 2016) Curator's comment: BLAST id48% Streptomyces halstedii_vinK M
- TPA0598_03_00710 (Lydi_00070, BBNO01000003part 11434-11063, -): hypothetical protein. 5.4 hypothetical protein
  PMID 26380643: Draft genome sequence of marine-derived Streptomyces sp. TP-A0598, a producer of anti-MRSA antibiotic lydicamycins. (Stand Genomic Sci. , 2015) Curator's comment: Streptomyces sp. TP-A0598におけるputative lydicamycin biosynthetic gene clusterの報告。 このclusterが実際にlydicamycin産生に関わるかどうかの実験的な確認はされていない。 TPA0598_03_00710(123aa): unknown 本文中にコメントなし。
- TPA0598_03_00720 (Lydi_00080, BBNO01000003part 11731-11925, +): hypothetical protein. 5.4 hypothetical protein
  PMID 26380643: Draft genome sequence of marine-derived Streptomyces sp. TP-A0598, a producer of anti-MRSA antibiotic lydicamycins. (Stand Genomic Sci. , 2015) Curator's comment: Streptomyces sp. TP-A0598におけるputative lydicamycin biosynthetic gene clusterの報告。 このclusterが実際にlydicamycin産生に関わるかどうかの実験的な確認はされていない。 TPA0598_03_00720(64aa): unknown 本文中にコメントなし。
- TPA0598_03_00730 (Lydi_00090, BBNO01000003part 12194-11952, -): hypothetical protein. 5.4 hypothetical protein
  PMID 26380643: Draft genome sequence of marine-derived Streptomyces sp. TP-A0598, a producer of anti-MRSA antibiotic lydicamycins. (Stand Genomic Sci. , 2015) Curator's comment: Streptomyces sp. TP-A0598におけるputative lydicamycin biosynthetic gene clusterの報告。 このclusterが実際にlydicamycin産生に関わるかどうかの実験的な確認はされていない。 TPA0598_03_00730(80aa): unknown 本文中にコメントなし。
- TPA0598_03_00740 (Lydi_00100, BBNO01000003part 12237-23033, +): polyketide synthase. 1.1 PKS
  modules and substrates: 2 malonyl-CoA; 3 methylmalonyl-CoA
  domain order (lower case is inactive): KS - AT - dh - KR - ACP - KS - AT - DH - KR - ACP
  PMID 26380643: Draft genome sequence of marine-derived Streptomyces sp. TP-A0598, a producer of anti-MRSA antibiotic lydicamycins. (Stand Genomic Sci. , 2015) Curator's comment: Streptomyces sp. TP-A0598におけるputative lydicamycin biosynthetic gene clusterの報告。 このclusterが実際にlydicamycin産生に関わるかどうかの実験的な確認はされていない。 TPA0598_03_00740(3,598aa): PKS 4-guanidinobutyryl starterがTPA0598_03_00840のACPへロードされた後、polyketide鎖は8つのPKS(17modules)によって伸長され、NRPS moduleによってglycineがpolyketide末端に付加される。 この株はlydicamycinの他にdeoxy- and demethylcongenersの産生があったことから、module3のAT domainとmodule11のER domainの基質認識は厳密ではないと示唆される。
- TPA0598_03_00750 (Lydi_00110, BBNO01000003part 23077-44241, +): polyketide synthase. 1.1 PKS
  modules and substrates: 4 malonyl-CoA; 5 malonyl-CoA; 6 methylmalonyl-CoA; 7 malonyl-CoA
  domain order (lower case is inactive): KS - AT - dh - KR - ACP - KS - AT - DH - KR - ACP - KS - AT - dh - KR - ACP - KS - AT - DH - KR - ACP
  PMID 26380643: Draft genome sequence of marine-derived Streptomyces sp. TP-A0598, a producer of anti-MRSA antibiotic lydicamycins. (Stand Genomic Sci. , 2015) Curator's comment: Streptomyces sp. TP-A0598におけるputative lydicamycin biosynthetic gene clusterの報告。 このclusterが実際にlydicamycin産生に関わるかどうかの実験的な確認はされていない。 TPA0598_03_00750(7,054aa): PKS 4-guanidinobutyryl starterがTPA0598_03_00840のACPへロードされた後、polyketide鎖は8つのPKS(17modules)によって伸長され、NRPS moduleによってglycineがpolyketide末端に付加される。
- TPA0598_03_00760 (Lydi_00120, BBNO01000003part 44285-54931, +): polyketide synthase. 1.1 PKS
  modules and substrates: 8 malonyl-CoA; 9 methylmalonyl-CoA
  domain order (lower case is inactive): KS - AT - dh - KR - ACP - KS - AT - DH - KR - ACP
  PMID 26380643: Draft genome sequence of marine-derived Streptomyces sp. TP-A0598, a producer of anti-MRSA antibiotic lydicamycins. (Stand Genomic Sci. , 2015) Curator's comment: Streptomyces sp. TP-A0598におけるputative lydicamycin biosynthetic gene clusterの報告。 このclusterが実際にlydicamycin産生に関わるかどうかの実験的な確認はされていない。 TPA0598_03_00760(3,548aa): PKS 4-guanidinobutyryl starterがTPA0598_03_00840のACPへロードされた後、polyketide鎖は8つのPKS(17modules)によって伸長され、NRPS moduleによってglycineがpolyketide末端に付加される。
- TPA0598_03_00770 (Lydi_00130, BBNO01000003part 54978-60518, +): polyketide synthase. 1.1 PKS
  modules and substrates: 10 methylmalonyl-CoA
  domain order (lower case is inactive): KS - AT - dh - KR - ACP
  PMID 26380643: Draft genome sequence of marine-derived Streptomyces sp. TP-A0598, a producer of anti-MRSA antibiotic lydicamycins. (Stand Genomic Sci. , 2015) Curator's comment: Streptomyces sp. TP-A0598におけるputative lydicamycin biosynthetic gene clusterの報告。 このclusterが実際にlydicamycin産生に関わるかどうかの実験的な確認はされていない。 TPA0598_03_00770(1,846aa): PKS 4-guanidinobutyryl starterがTPA0598_03_00840のACPへロードされた後、polyketide鎖は8つのPKS(17modules)によって伸長され、NRPS moduleによってglycineがpolyketide末端に付加される。
- TPA0598_03_00780 (Lydi_00140, BBNO01000003part 60526-77472, +): polyketide synthase. 1.1 PKS
  modules and substrates: 11 malonyl-CoA; 12 methylmalonyl-CoA; 13 malonyl-CoA
  domain order (lower case is inactive): KS - AT - DH - ER - KR - ACP - KS - AT - DH - KR - ACP - KS - AT - DH - KR - ACP
  PMID 26380643: Draft genome sequence of marine-derived Streptomyces sp. TP-A0598, a producer of anti-MRSA antibiotic lydicamycins. (Stand Genomic Sci. , 2015) Curator's comment: Streptomyces sp. TP-A0598におけるputative lydicamycin biosynthetic gene clusterの報告。 このclusterが実際にlydicamycin産生に関わるかどうかの実験的な確認はされていない。 TPA0598_03_00780(5,648aa): PKS 4-guanidinobutyryl starterがTPA0598_03_00840のACPへロードされた後、polyketide鎖は8つのPKS(17modules)によって伸長され、NRPS moduleによってglycineがpolyketide末端に付加される。 この株はlydicamycinの他にdeoxy- and demethylcongenersの産生があったことから、module3のAT domainとmodule11のER domainの基質認識は厳密ではないと示唆される。
- TPA0598_03_00790 (Lydi_00150, BBNO01000003part 77520-88508, +): polyketide synthase. 1.1 PKS
  modules and substrates: 14 malonyl-CoA; 15 malonyl-CoA
  domain order (lower case is inactive): KS - AT - KR - ACP - KS - AT - DH - ER - KR - ACP
  PMID 26380643: Draft genome sequence of marine-derived Streptomyces sp. TP-A0598, a producer of anti-MRSA antibiotic lydicamycins. (Stand Genomic Sci. , 2015) Curator's comment: Streptomyces sp. TP-A0598におけるputative lydicamycin biosynthetic gene clusterの報告。 このclusterが実際にlydicamycin産生に関わるかどうかの実験的な確認はされていない。 TPA0598_03_00790(3,662aa): PKS 4-guanidinobutyryl starterがTPA0598_03_00840のACPへロードされた後、polyketide鎖は8つのPKS(17modules)によって伸長され、NRPS moduleによってglycineがpolyketide末端に付加される。
- TPA0598_03_00800 (Lydi_00160, BBNO01000003part 88545-98342, +): polyketide synthase. 1.1 PKS
  modules and substrates: 16 methylmalonyl-CoA; 17 malonyl-CoA
  domain order (lower case is inactive): KS - AT - DH - KR - ACP - KS - AT - kr - ACP
  PMID 26380643: Draft genome sequence of marine-derived Streptomyces sp. TP-A0598, a producer of anti-MRSA antibiotic lydicamycins. (Stand Genomic Sci. , 2015) Curator's comment: Streptomyces sp. TP-A0598におけるputative lydicamycin biosynthetic gene clusterの報告。 このclusterが実際にlydicamycin産生に関わるかどうかの実験的な確認はされていない。 TPA0598_03_00800(3,265aa): PKS 4-guanidinobutyryl starterがTPA0598_03_00840のACPへロードされた後、polyketide鎖は8つのPKS(17modules)によって伸長され、NRPS moduleによってglycineがpolyketide末端に付加される。
- TPA0598_03_00810 (Lydi_00170, BBNO01000003part 98515-99327, +): hypothetical protein. 5.4 hypothetical protein
  PMID 26380643: Draft genome sequence of marine-derived Streptomyces sp. TP-A0598, a producer of anti-MRSA antibiotic lydicamycins. (Stand Genomic Sci. , 2015) Curator's comment: Streptomyces sp. TP-A0598におけるputative lydicamycin biosynthetic gene clusterの報告。 このclusterが実際にlydicamycin産生に関わるかどうかの実験的な確認はされていない。 TPA0598_03_00810(270aa): unknown 本文中にコメントなし。
- TPA0598_03_00820 (Lydi_00180, BBNO01000003part 99364-102459, +): non-ribosomal peptide synthetase. 1.2 NRPS
  modules and substrates: 18 glycine
  domain order (lower case is inactive): C - A - PCP
  PMID 26380643: Draft genome sequence of marine-derived Streptomyces sp. TP-A0598, a producer of anti-MRSA antibiotic lydicamycins. (Stand Genomic Sci. , 2015) Curator's comment: Streptomyces sp. TP-A0598におけるputative lydicamycin biosynthetic gene clusterの報告。 このclusterが実際にlydicamycin産生に関わるかどうかの実験的な確認はされていない。 TPA0598_03_00820(1,031aa): NRPS 4-guanidinobutyryl starterがTPA0598_03_00840のACPへロードされた後、polyketide鎖は8つのPKS(17modules)によって伸長され、NRPS moduleによってglycineがpolyketide末端に付加される。
- TPA0598_03_00830 (Lydi_00190, BBNO01000003part 102515-103417, +): hypothetical protein. 5.4 hypothetical protein
  PMID 26380643: Draft genome sequence of marine-derived Streptomyces sp. TP-A0598, a producer of anti-MRSA antibiotic lydicamycins. (Stand Genomic Sci. , 2015) Curator's comment: Streptomyces sp. TP-A0598におけるputative lydicamycin biosynthetic gene clusterの報告。 このclusterが実際にlydicamycin産生に関わるかどうかの実験的な確認はされていない。 TPA0598_03_00830(300aa): unknown 本文中にコメントなし。
- TPA0598_03_00840 (Lydi_00200, BBNO01000003part 103446-109217, +): polyketide synthase. 1.1 PKS
  modules and substrates: 0; 1 malonyl-CoA
  domain order (lower case is inactive): ACP - KS - AT - DH - KR - ACP
  PMID 26380643: Draft genome sequence of marine-derived Streptomyces sp. TP-A0598, a producer of anti-MRSA antibiotic lydicamycins. (Stand Genomic Sci. , 2015) Curator's comment: Streptomyces sp. TP-A0598におけるputative lydicamycin biosynthetic gene clusterの報告。 このclusterが実際にlydicamycin産生に関わるかどうかの実験的な確認はされていない。 TPA0598_03_00840(1,923aa): PKS 4-guanidinobutyryl starterがTPA0598_03_00840のACPへロードされた後、polyketide鎖は8つのPKS(17modules)によって伸長され、NRPS moduleによってglycineがpolyketide末端に付加される。
- TPA0598_03_00850 (Lydi_00210, BBNO01000003part 110570-109281, -): putative cytochrome P450. 3.3 modification reduction
  PMID 26380643: Draft genome sequence of marine-derived Streptomyces sp. TP-A0598, a producer of anti-MRSA antibiotic lydicamycins. (Stand Genomic Sci. , 2015) Curator's comment: Streptomyces sp. TP-A0598におけるputative lydicamycin biosynthetic gene clusterの報告。 このclusterが実際にlydicamycin産生に関わるかどうかの実験的な確認はされていない。 TPA0598_03_00850(429aa): cytochrome P450 C-8でのoctalin炭素のhydroxylationが割り当てられている。配列解析のみ。 Related Reference ACC Q156A0 PmId Curator's comment: BLAST id47% Amycolatopsis orientalis_ebh Epothilone b hydroxylase epothilonesはepothilone A, BがS. cellulosumにおける主な産物であるが、同時に関連化合物が37も分離されている。関連化合物のひとつepothilone Fは、S. cellulosum, Amycolatopsis orientalis, Amycolata autotrophicaにepothilone Bを加えることで形成される。 Amycolatopsis orientalisにおいてcytochrome P450を2つ同定、クローニングし、Streptomyces lividansで発現。ebhを発現したtransformantはepothilone B → epothilone F へとC-21 hydroxylationできるが、もうひとつのcytochrome P450とコントロールではそれができない。
- TPA0598_03_00860 (Lydi_00220, BBNO01000003part 111257-112039, +): hypothetical protein. 5.4 hypothetical protein
  PMID 26380643: Draft genome sequence of marine-derived Streptomyces sp. TP-A0598, a producer of anti-MRSA antibiotic lydicamycins. (Stand Genomic Sci. , 2015) Curator's comment: Streptomyces sp. TP-A0598におけるputative lydicamycin biosynthetic gene clusterの報告。 このclusterが実際にlydicamycin産生に関わるかどうかの実験的な確認はされていない。 TPA0598_03_00860(260aa): unknown 本文中にコメントなし。
- TPA0598_03_00870 (Lydi_00230, BBNO01000003part 112302-113063, +): putative type II thioesterase. 1.4 Other
  PMID 26380643: Draft genome sequence of marine-derived Streptomyces sp. TP-A0598, a producer of anti-MRSA antibiotic lydicamycins. (Stand Genomic Sci. , 2015) Curator's comment: Streptomyces sp. TP-A0598におけるputative lydicamycin biosynthetic gene clusterの報告。 このclusterが実際にlydicamycin産生に関わるかどうかの実験的な確認はされていない。 TPA0598_03_00870(253aa): type-II thioesterase 本文中にコメントなし。 Related Reference ACC Q846W2 NITE Monen_00290 PmId PMID 16984884: Identification of NanE as the thioesterase for polyether chain release in nanchangmycin biosynthesis. (Chem Biol. , 2006) Curator's comment: BLAST id54% Streptomyces cinnamonensis_monAX Thioesterase 対照実験として。 MonAXはdiketide-SNACを加水分解したが、polyether-SNACを加水分解しなかった。 よって、polyether鎖の放出には関与しない。 ACC Q7BUF9 NITE Rifam_00540 PmId PMID 19103602: Structure and functional analysis of RifR, the type II thioesterase from the rifamycin biosynthetic pathway. (J Biol Chem. , 2009) Curator's comment: BLAST id53% Amycolatopsis mediterranei_rifR RifR [DoBISCUIT]type II thioesterase RifRは、acyl-CoAsよりもacyl carrier domainのphosphopantetheinyl armからのacyl unitsを加水分解する(Steady-state kinetics)。 helical lidの運動が、RifR active siteへの基質のアクセスを調節する(立体構造解析)。 RifRがCoA基質よりACP基質への反応を好むことは、type II thioesteraseがcarrier domainsから異常unitsを除くようなhousekeeping functionsをすると考えられていることに一致する。 ACC Q9ZGI1 NITE Pikro_00070 PmId PMID 9770448: A gene cluster for macrolide antibiotic biosynthesis in Streptomyces venezuelae: architecture of metabolic diversity. (Proc Natl Acad Sci U S A. , 1998) PMID 10421766: Elu
- TPA0598_03_00880 (Lydi_00240, BBNO01000003part 114791-113136, -): putative oxidoreductase. 2.2 modification addition of starter unit
  PMID 26380643: Draft genome sequence of marine-derived Streptomyces sp. TP-A0598, a producer of anti-MRSA antibiotic lydicamycins. (Stand Genomic Sci. , 2015) Curator's comment: Streptomyces sp. TP-A0598におけるputative lydicamycin biosynthetic gene clusterの報告。 このclusterが実際にlydicamycin産生に関わるかどうかの実験的な確認はされていない。 TPA0598_03_00880(551aa): amine oxidase ECO-02301生合成gene clusterでのstarter 4-aminobutyryl-CoA(γ-aminobutyryl-CoA)形成に割り当てられたORFsと比較し、amidinohydrolaseに相当するORFだけが存在しないことから、このclusterでのpolyketide組み立てにおけるstarterは4-guanidinobutyryl-CoAであると提唱している。配列解析のみ。 Related Reference ACC Q52V64 PmId Curator's comment: BLAST id74% Streptomyces aizunensis Amine oxidase ORF27に相当するentry ゲノムマイニングを利用したStreptomyces aizunensis NRRL B-11277からの新規抗真菌抗生物質ECO-02301の分離同定。 4つのORFs(18, 26, 27, 32) は、arginine → γ-aminobutyryl-CoAへと変換し、活性化されたγ-aminobutyryl-CoAをPKSシステムのLMのACP domainにロードする能力のある酵素をコードする遺伝子であると述べられている。これら遺伝子については配列解析のみ。 arginine ↓ ORF27: amine oxidase ↓ ORF26: acyl-CoA ligase ↓ ORF32: amidinohydrolase γ-aminobutyryl-CoA ↓ ORF18: transacylase starterとしてPKS LM(module 0)のACPへ付加される。 Family/Domain FD IPR002937 Curator's comment: [IPR002937] Amine oxidase (Domain) Molecular Function = GO:0016491 oxidoreductase activity
- TPA0598_03_00890 (Lydi_00250, BBNO01000003part 115220-116272, +): putative transcriptional regulator. 4.1 transcriptional regulator
  PMID 26380643: Draft genome sequence of marine-derived Streptomyces sp. TP-A0598, a producer of anti-MRSA antibiotic lydicamycins. (Stand Genomic Sci. , 2015) Curator's comment: Streptomyces sp. TP-A0598におけるputative lydicamycin biosynthetic gene clusterの報告。 このclusterが実際にlydicamycin産生に関わるかどうかの実験的な確認はされていない。 TPA0598_03_00890(344aa): transcriptional regulator 本文中にコメントなし。 Family/Domain FD IPR019888 Curator's comment: [IPR019888] Transcription regulator AsnC-type (Family) Molecular Function GO:0043565 sequence-specific DNA binding GO:0003700 transcription factor activity, sequence-specific DNA binding
- TPA0598_03_00900 (Lydi_00260, BBNO01000003part 117752-116262, -): putative amidase. 5.1 general function

PKS Type: PKS-NRPS hybrid
Starter Unit: 4-guanidinobutyryl-CoA
Chain Length: 18
Sugar Unit: none
Activity: Antibacterial
Composition: C47H74N4O10, Lydicamycin

References
Draft genome sequence of marine-derived Streptomyces sp. TP-A0598, a producer of anti-MRSA antibiotic lydicamycins. Komaki H, Ichikawa N, Hosoyama A, Fujita N, Igarashi Y. Stand Genomic Sci. 10 (2015) 58, PMID 26380643